CNP (Homo sapiens): relations recorded in Comparative Toxicogenomics Database
This database curates links between chemicals and genes. Its gene-to-gene pairs are inferred by rule, often only because both genes are linked to the same chemical, so the cited papers may not show a direct effect.

CNP has its expression controlled by FGF2 [PMID 37664457].
CNP is affected by 2,2',4,4'-Tetrabromodiphenyl ether [PMID 31675489]; Bisphenol B [PMID 34186270]; CGP 52608 [PMID 28238834]; Cuprizon [PMID 34122009]; FR900359 [PMID 37730182]; Lactic Acid [PMID 30851411]; acrolein [PMID 32699268]; all-trans-retinoic acid [PMID 23830798, 34742744]; alpha-pinene [PMID 32699268]; amiodarone [PMID 19774075]; beauvericin [PMID 32407736]; benzatropine [PMID 34122009]; benzo[a]pyrene [PMID 27901495]; bisphenol A [PMID 30903817, 34186270, 37567409]; bisphenol F [PMID 34186270]; caffeine [PMID 35688186]; cannabidiol [PMID 34122009]; clozapine [PMID 34122009]; copper(II) sulfate [PMID 19549813]; cyclosporin A [PMID 25562108]; decabromodiphenyl ether [PMID 31675489]; diazinon [PMID 22964155]; doxorubicin [PMID 29803840]; enniatin [PMID 32407736]; ivermectin [PMID 32959892].
CNP is affected by leflunomide [PMID 28988120, 29427785]; ozone [PMID 32699268]; perfluorononanoic acid [PMID 25812627]; perfluorooctanoic acid [PMID 25812627, 26879310]; silicon dioxide [PMID 34973136]; sodium arsenite [PMID 34032870]; sunitinib [PMID 31533062]; ursodeoxycholic acid [PMID 18422935]; valproic acid [PMID 29154799]; volatile organic compound [PMID 32699268].
CNP is in a complex with RORA.